DUMP biosynthesis in Pseudomonas syringae pv. tomato (strain ATCC BAA-871 / DC3000)

Class: Pyrimidine metabolism

Sub-pathway: dUMP from dCTP (dUTP route)
Step 1 of 2: dCTP deaminase, gene dcd (PSPTO_4144), UniProt Q87XN2, EC 3.5.4.13
  dCTP + H2O + H(+) = dUTP + NH4(+) [RHEA:22680]
  Evidence for the pathway: by sequence model
Step 2 of 2: Deoxyuridine 5'-triphosphate nucleotidohydrolase, gene dut (PSPTO_0084), UniProt Q88BD3, EC 3.6.1.23
  dUTP + H2O = dUMP + diphosphate + H(+) [RHEA:10248]
  Cofactors: Mg(2+)
  Function: This enzyme is involved in nucleotide metabolism: it produces dUMP, the immediate precursor of thymidine nucleotides and it decreases the intracellular concentration of dUTP so that uracil cannot be incorporated into DNA.
  Evidence for the pathway: by sequence model
